dinitrosyl iron complex
Oryctolagus cuniculus, Comparative Toxicogenomics Database, MeSH C073661

Dinitrosyl iron complex binds to protein:
- ALB (PMID 17088088)
